AZF1 (SGD:S000005639)
Organism: Saccharomyces cerevisiae S288C
Type: Gene Ontology causal activity model

Annotated activities:
- AZF1 has DNA-binding transcription activator activity, RNA polymerase II-specific [PMID 11839825]
- AZF1 has RNA polymerase II cis-regulatory region sequence-specific DNA binding [PMID 16467472]
- AZF1 acts in regulation of fungal-type cell wall organization [PMID 16467472]
- AZF1 acts in cellular response to carbohydrate stimulus [PMID 16467472]
- AZF1 acts in regulation of transcription by RNA polymerase II [PMID 11839825]
- AZF1 has sequence-specific DNA binding [PMID 19111667]
- AZF1 has zinc ion binding [PMID 30358795]
Other statements:
- AZF1 (located in cytosol) [PMID 22932476]
- AZF1 (located in nucleus) [PMID 22932476]